# JAK2-IL12RB2 complex

Organism: Homo sapiens
Source: CORUM
Cell line: lymphoblasts
Purification: coimmunoprecipitation
Reference: PMID 9038232

Differential interactions take place between the cytoplasmic regions of the two IL-12R subunits and JAK2/Tyk2 and the cytoplasmic region of IL-12Rbeta2 alone is capable of delivering a proliferative signal (PMID: 9038232).

Subunits (2):
- IL12RB2 (interleukin 12 receptor subunit beta 2): Interleukin-12 receptor subunit beta-2
- JAK2 (Janus kinase 2): Tyrosine-protein kinase JAK2

Functions: protein tyrosine kinase activity; interleukin-12 receptor binding; signaling; protein tyrosine kinase binding
